Aggrecans
Oryctolagus cuniculus, Comparative Toxicogenomics Database, MeSH D053674

Interactions in context:
- CAT protein inhibits the reaction [Lipopolysaccharides results in increased degradation of Aggrecans] (PMID 10342332)
